SBML model, repository duartetorreserick/Genome-scale_metabolic_reconstruction: Generated from the BioCyc Pathway/Genome Database Phaseolus vulgaris

Compartments: CCO-CYTOSOL

Species
- (3R)-2'-hydroxydihydrodaidzein: symbol _2__45__HYDROXY__45__23__45__DIHYDRODAIDZEIN_c; CHEBI:16035; HMDB HMDB33928; PubChem 13953272; KEGG C03567
- 2'-hydroxydaidzein: symbol _2__45__HYDROXYDAIDZEIN_c; CHEBI:27479; HMDB HMDB29372; PubChem 5280520; KEGG C02495
- (2R,3S)-2,4',7-trihydroxyisoflavanone: symbol _2__45__HYDROXYISOFLAVANONE_c; CHEBI:63325; PubChem 11459958; KEGG C15567
- 3-hydroxypropanoate: symbol _3__45__HYDROXY__45__PROPIONATE_c; CHEBI:16510; cas 503-66-2; HMDB HMDB00700; PubChem 5459847; KEGG C01013
- 3-hydroxypropanoyl-CoA: symbol _3__45__HYDROXY__45__PROPIONYL__45__COA_c; CHEBI:58528; HMDB HMDB06807; PubChem 44229175; KEGG C05668
- an (8E)-4-hydroxysphing-8-enine ceramide: symbol _4__45__Hydroxysphing__45__8E__45__enine__45__ceramides_c
- (-)-glycinol: symbol _6AS11AS__45__36A9__45__TRIHYDROXYPTEROCARPAN_c; CHEBI:15649; HMDB HMDB34105; PubChem 129648; KEGG C01263
- acryloyl-CoA: symbol ACRYLYL__45__COA_c; CHEBI:57367; cas 5776-58-9; HMDB HMDB02307; PubChem 45266595; KEGG C00894
- an acyl-CoA: symbol ACYL__45__COA_c; CHEBI:17984; KEGG C00040
- S-adenosyl-L-homocysteine: symbol ADENOSYL__45__HOMO__45__CYS_c; CHEBI:57856; cas 979-92-0; HMDB HMDB00939; PubChem 25246222; KEGG C00021
- ADP: symbol ADP_c; CHEBI:456216; cas 58-64-0; HMDB HMDB01341; PubChem 7058055; KEGG C00008
- allantoate: symbol ALLANTOATE_c; CHEBI:17536; cas 99-16-1; HMDB HMDB01209; PubChem 5287444; KEGG C00499
- ammonia: symbol AMMONIA_c; CHEBI:16134; cas 7664-41-7; HMDB HMDB00051; PubChem 222; KEGG C00014
- ammonium: symbol AMMONIUM_c; CHEBI:28938; cas 14798-03-9; HMDB HMDB41827; PubChem 223; KEGG C01342
- AMP: symbol AMP_c; CHEBI:456215; cas 61-19-8; HMDB HMDB00045; PubChem 15938965; KEGG C00020
- ATP: symbol ATP_c; CHEBI:30616; cas 56-65-5; HMDB HMDB00538; PubChem 5461108; KEGG C00002
- beta-alanine: symbol B__45__ALANINE_c; CHEBI:57966; cas 107-95-9; HMDB HMDB00056; PubChem 4755801; KEGG C00099
- a (C18)-phytoceramide: symbol C18__45__Phytoceramides_c
- CO2: symbol CARBON__45__DIOXIDE_c; CHEBI:16526; cas 124-38-9; HMDB HMDB01967; PubChem 280; KEGG C00011
- coenzyme A: symbol CO__45__A_c; CHEBI:57287; cas 85-61-0; HMDB HMDB01423; PubChem 25113190; KEGG C00010
- (S)-ureidoglycolate: symbol CPD__45__1091_c; CHEBI:57296; cas 2017665; HMDB HMDB01005; PubChem 23615273; KEGG C00603
- raffinose: symbol CPD__45__1099_c; CHEBI:16634; cas 512-69-6; HMDB HMDB03213; PubChem 439242; KEGG G00249; KEGG C00492
- UDP-alpha-D-glucose: symbol CPD__45__12575_c; CHEBI:58885; cas 133-89-1; HMDB HMDB00286; PubChem 16667346; KEGG C00029
- sphinganine: symbol CPD__45__13612_c; CHEBI:57817; HMDB HMDB00269; PubChem 46878428
- UDP-alpha-D-galactose: symbol CPD__45__14553_c; CHEBI:66914; cas 2956-16-3; HMDB HMDB00302; PubChem 9549262; KEGG C00052
- (3R,4R)-7,2',4'-trihydroxyisoflavanol: symbol CPD__45__14740_c; CHEBI:142869; PubChem 129320481
- (3R,4R)-3-(6-hydroxy-1,3-benzodioxol-5-yl)-3,4-dihydro-2H-chromene-4,7-diol: symbol CPD__45__14741_c; CHEBI:142868; PubChem 91820072
- aldehydo-D-ribose 5-phosphate: symbol CPD__45__15895_c; CHEBI:58273; PubChem 21115541
- dihydrogen phosphate: symbol CPD__45__16459_c; CHEBI:39745; HMDB HMDB02105; PubChem 1003
- stachyose: symbol CPD__45__170_c; CHEBI:17164; cas 10094-58-3; HMDB HMDB03553; PubChem 439531; KEGG G00278; KEGG C01613
- isoliquiritigenin: symbol CPD__45__3041_c; CHEBI:94010; HMDB HMDB37316; PubChem 638278; KEGG C08650
- (2S)-liquiritigenin: symbol CPD__45__3061_c; CHEBI:28777; HMDB HMDB29519; PubChem 114829; KEGG C09762
- isoformononetin: symbol CPD__45__3343_c; CHEBI:29608; HMDB HMDB33994; PubChem 3764; KEGG C12125
- 2'-O-methylisoliquiritigenin: symbol CPD__45__3361_c; CHEBI:519567; HMDB HMDB37319; PubChem 5319688; KEGG C15531
- pseudobaptigenin: symbol CPD__45__3628_c; CHEBI:8602; HMDB HMDB36616; PubChem 5281805; KEGG C10522
- 2'-hydroxypseudobaptigenin: symbol CPD__45__3629_c; CHEBI:80393; PubChem 23724666; KEGG C16226
- (3R)-sophorol: symbol CPD__45__3630_c; CHEBI:80395; PubChem 23724668; KEGG C16228
- (-)-maackiain: symbol CPD__45__3631_c; CHEBI:99; HMDB HMDB36629; PubChem 91510; KEGG C10502
- prenyl diphosphate: symbol CPD__45__4211_c; CHEBI:83374; cas 358-71-4; HMDB HMDB01120; PubChem 15983958; KEGG C00235
- (6aR,11aR)-3,9-dihydroxypterocarpan: symbol CPD__45__4402_c; CHEBI:15648; PubChem 162933; KEGG C04271
- galactinol: symbol CPD__45__458_c; CHEBI:17505; HMDB HMDB05826; PubChem 25202439; KEGG G10488; KEGG C01235
- (-)-phaseollin: symbol CPD__45__4884_c; CHEBI:108; HMDB HMDB34173; PubChem 91572; KEGG C10514
- (-)-phaseollidin: symbol CPD__45__4885_c; CHEBI:17556; cas 37831-70-2; HMDB HMDB33669; PubChem 119268; KEGG C05230
- sphinganine 1-phosphate: symbol CPD__45__649_c; CHEBI:57939; HMDB HMDB01383; PubChem 46878432; KEGG C01120
- (S)-NADHX: symbol CPD__45__653_c; CHEBI:64074; HMDB HMDB59644; PubChem 25203523; KEGG C04856
- 2'-hydroxygenistein: symbol CPD__45__6641_c; CHEBI:140306; HMDB HMDB34014; PubChem 25243884; KEGG C12134
- 2,3-dehydrokievitone: symbol CPD__45__6645_c; HMDB HMDB38899; PubChem 25244982
- dalbergioidin: symbol CPD__45__6646_c; CHEBI:65; HMDB HMDB32707; PubChem 25201064; KEGG C10415
- cinnamate: symbol CPD__45__674_c; CHEBI:15669; cas 140-10-3; HMDB HMDB00930; PubChem 5957728; KEGG C00423
- calycosin: symbol CPD__45__9539_c; CHEBI:17793; cas 20575-57-9; PubChem 5280448; KEGG C01562
- (S)-ureidoglycine: symbol CPD0__45__2298_c; CHEBI:59947; PubChem 46173475; KEGG C02091
- (R)-NADHX: symbol CPD0__45__2472_c; CHEBI:64075; PubChem 56927860; KEGG C20482
- a dihydroceramide: symbol CPD3DJ__45__82_c; CHEBI:31488; PubChem 16755624; KEGG C12126
- daidzein: symbol DAIDZEIN_c; CHEBI:28197; HMDB HMDB03312; PubChem 5281708; KEGG C10208
- 3-dehydrosphinganine: symbol DEHYDROSPHINGANINE_c; CHEBI:58299; HMDB HMDB01480; PubChem 49852310; KEGG C02934
- a 1,2-diacyl-sn-glycerol: symbol DIACYLGLYCEROL_c; CHEBI:17815; KEGG C00641
- an oxidized electron-transfer flavoprotein: symbol ETF__45__Oxidized_c
- a reduced electron-transfer flavoprotein: symbol ETF__45__Reduced_c
- a ferricytochrome b5: symbol FERRICYTOCHROME__45__B5_c
- a ferrocytochrome b5: symbol FERROCYTOCHROME__45__B5_c
- formononetin: symbol FORMONONETIN_c; CHEBI:18088; cas 485-72-3; HMDB HMDB05808; PubChem 5280378; KEGG C00858
- D-glyceraldehyde 3-phosphate: symbol GAP_c; CHEBI:59776; cas 591-57-1; HMDB HMDB01112; PubChem 24794350; KEGG C00118
- L-glutamine: symbol GLN_c; CHEBI:58359; cas 56-85-9; HMDB HMDB00641; PubChem 6992086; KEGG C00064
- L-glutamate: symbol GLT_c; CHEBI:29985; cas 56-86-0; HMDB HMDB00148; PubChem 5460299; KEGG C00025
- a beta-D-glucosyl-N-acylsphinganine: symbol Glucosyl__45__acyl__45__sphinganines_c
- a beta-D-glucosyl-N-acylsphingosine: symbol Glucosyl__45__acyl__45__sphingosines_c; CHEBI:22801
- an inositol phosphodihydroceramide: symbol Inositolphosphoryl__45__Ceramides_c
- kievitone: symbol KIEVITONE__45__CPD_c; CHEBI:57914; cas 40105-60-0; HMDB HMDB34213; PubChem 25200461; KEGG C01590
- a 1-phosphatidyl-1D-myo-inositol: symbol L__45__1__45__phosphatidyl__45__inositols_c; CHEBI:57880; HMDB HMDB06953; PubChem 25245335; KEGG C01194
- L-alanine: symbol L__45__ALPHA__45__ALANINE_c; CHEBI:57972; cas 56-41-7; HMDB HMDB00161; PubChem 7311724; KEGG C00041
- 3-oxopropanoate: symbol MALONATE__45__S__45__ALD_c; CHEBI:33190; cas 926-61-4; HMDB HMDB11111; PubChem 9543142; KEGG C00222
- myo-inositol: symbol MYO__45__INOSITOL_c; CHEBI:17268; cas 6917-35-7; HMDB HMDB00211; PubChem 892; KEGG C00137
- NAD+: symbol NAD_c; CHEBI:57540; cas 53-84-9; HMDB HMDB00902; PubChem 15938971; KEGG C00003
- NADH: symbol NADH_c; CHEBI:57945; cas 58-68-4; HMDB HMDB01487; PubChem 21604869; KEGG C00004
- NADP+: symbol NADP_c; CHEBI:58349; cas 53-59-8; HMDB HMDB00217; PubChem 15938972; KEGG C00006
- NADPH: symbol NADPH_c; CHEBI:57783; cas 2646-71-1; HMDB HMDB00221; PubChem 15983949; KEGG C00005
- a sterol 3-glucoside: symbol O__45__Glucosylsterols_c; CHEBI:37424
- dioxygen: symbol OXYGEN__45__MOLECULE_c; CHEBI:15379; cas 7782-44-7; HMDB HMDB01377; PubChem 977; KEGG C00007
- an oxidized [NADPH-hemoprotein reductase]: symbol Ox__45__NADPH__45__Hemoprotein__45__Reductases_c
- palmitoyl-CoA: symbol PALMITYL__45__COA_c; CHEBI:57379; cas 1763-10-6; HMDB HMDB01338; PubChem 45266605; KEGG C00154
- phytosphingosine: symbol PHYTOSPINGOSINE_c; CHEBI:64124; HMDB HMDB04610; PubChem 56927898; KEGG C12144
- diphosphate: symbol PPI_c; CHEBI:29888; cas 2466-09-3; HMDB HMDB00250; PubChem 1023; KEGG C00013
- propanoate: symbol PROPIONATE_c; CHEBI:17272; cas 79-09-4; HMDB HMDB00237; PubChem 104745; KEGG C00163
- propanoyl-CoA: symbol PROPIONYL__45__COA_c; CHEBI:57392; cas 317-66-8; HMDB HMDB01275; PubChem 45266613; KEGG C00100
- H+: symbol PROTON_c; CHEBI:15378; cas 12408-02-5; HMDB HMDB59597; PubChem 1038; KEGG C00080
- pyridoxal 5'-phosphate: symbol PYRIDOXAL_PHOSPHATE_c; CHEBI:597326; cas 54-47-7; HMDB HMDB01491; PubChem 644168; KEGG C00018
- pyruvate: symbol PYRUVATE_c; CHEBI:15361; cas 127-17-3; HMDB HMDB00243; PubChem 107735; KEGG C00022
- phosphate: symbol Pi_c; CHEBI:43474; cas 14265-44-2; HMDB HMDB00973; PubChem 3681305
- a dihydroceramide 1-phosphate: symbol Plant__45__Ceramide__45__Phosphate_c
- D-ribose 5-phosphate: symbol RIBOSE__45__5P_c; cas 4300-28-1; HMDB HMDB01548; KEGG C00117
- a reduced [NADPH-hemoprotein reductase]: symbol Red__45__NADPH__45__Hemoprotein__45__Reductases_c
- S-adenosyl-L-methionine: symbol S__45__ADENOSYLMETHIONINE_c; CHEBI:59789; cas 29908-03-0; HMDB HMDB01185; PubChem 44229224; KEGG C00019
- (S)-(+)-allantoin: symbol S__45__ALLANTOIN_c; CHEBI:15678; PubChem 439714; KEGG C02350
- L-serine: symbol SER_c; CHEBI:33384; cas 56-45-1; HMDB HMDB00187; PubChem 6857581; KEGG C00065
- sucrose: symbol SUCROSE_c; CHEBI:17992; cas 57-50-1; HMDB HMDB00258; PubChem 5988; KEGG G00370; KEGG C00089
- a sterol: symbol Sterols_c; CHEBI:15889; HMDB HMDB60512; KEGG C00370
- cinnamoyl-beta-D-glucoside: symbol TRANS__45__CINNAMOYL__45__BETA__45__D__45__GLUCOSE_c; CHEBI:16279; PubChem 5280653; KEGG C04164
- UDP: symbol UDP_c; CHEBI:58223; cas 58-98-0; HMDB HMDB00295; PubChem 20056717; KEGG C00015
- H2O: symbol WATER_c; CHEBI:15377; cas 7732-18-5; HMDB HMDB02111; PubChem 962; KEGG C00001

Reactions
1. 2.6.1.18-RXN: 3-oxopropanoate + L-alanine => beta-alanine + pyruvate
   EC 2.6.1.18, rhea 14080, KEGG R00907
2. ALLANTOINASE-RXN: (S)-(+)-allantoin + H2O => H+ + allantoate
   EC 3.5.2.5, rhea 17030, KEGG R02425
3. PROPCOASYN-RXN: propanoyl-CoA + an oxidized electron-transfer flavoprotein + H+ => acryloyl-CoA + a reduced electron-transfer flavoprotein
   EC 1.3.8.1, KEGG R00924
4. RXN-11322: aldehydo-D-ribose 5-phosphate + D-glyceraldehyde 3-phosphate + L-glutamine => pyridoxal 5'-phosphate + L-glutamate + phosphate + 3 H2O + H+
   EC 4.3.3.6, rhea 31508, KEGG R07456
5. 3-HYDROXYPROPIONATE-DEHYDROGENASE-RXN: 3-hydroxypropanoate + NAD+ <=> 3-oxopropanoate + NADH + H+
   EC 1.1.1.59, rhea 13358, KEGG R01608
6. RXN-13700: (3R,4R)-3-(6-hydroxy-1,3-benzodioxol-5-yl)-3,4-dihydro-2H-chromene-4,7-diol => (-)-maackiain + H2O
   EC 4.2.1.139
7. RXN-6384: 3-hydroxypropanoyl-CoA + H2O => H+ + 3-hydroxypropanoate + coenzyme A
   EC 3.1.2.4, KEGG R03158
8. RXN-3762: formononetin + dioxygen + a reduced [NADPH-hemoprotein reductase] => calycosin + H2O + an oxidized [NADPH-hemoprotein reductase]
   EC 1.14.14.88, rhea 22961, KEGG R03006
9. RXN-6383: 3-hydroxypropanoyl-CoA <=> acryloyl-CoA + H2O
   EC 4.2.1.116, rhea 26518, KEGG R03045
10. PROPIONATE--COA-LIGASE-RXN: coenzyme A + propanoate + ATP => propanoyl-CoA + diphosphate + AMP
   EC 6.2.1.17, rhea 20373, KEGG R00925
11. RXN-13699: (3R,4R)-7,2',4'-trihydroxyisoflavanol => (6aR,11aR)-3,9-dihydroxypterocarpan + H2O
   EC 4.2.1.139
12. RXN-4505: (6aR,11aR)-3,9-dihydroxypterocarpan + a reduced [NADPH-hemoprotein reductase] + dioxygen => (-)-glycinol + an oxidized [NADPH-hemoprotein reductase] + H2O
   EC 1.14.14.93, rhea 15322, KEGG R03452
13. RXN-3768: (3R)-sophorol + NADPH + H+ => (3R,4R)-3-(6-hydroxy-1,3-benzodioxol-5-yl)-3,4-dihydro-2H-chromene-4,7-diol + NADP+
   EC 1.1.1.348, KEGG R07752
14. RXN-4504: (3R)-2'-hydroxydihydrodaidzein + NADPH + H+ => (3R,4R)-7,2',4'-trihydroxyisoflavanol + NADP+
   EC 1.1.1.348, KEGG R07728
15. RXN-3766: 2'-hydroxypseudobaptigenin + NADPH + H+ => (3R)-sophorol + NADP+
   EC 1.3.1.45, KEGG R07751
16. RXN-4502: 2'-hydroxydaidzein + NADPH + H+ => (3R)-2'-hydroxydihydrodaidzein + NADP+
   EC 1.3.1.51, rhea 17147, KEGG R03962
17. RXN-3765: pseudobaptigenin + a reduced [NADPH-hemoprotein reductase] + dioxygen => 2'-hydroxypseudobaptigenin + an oxidized [NADPH-hemoprotein reductase] + H2O
   EC 1.14.14.89, KEGG R07746
18. RXN-4501: daidzein + a reduced [NADPH-hemoprotein reductase] + dioxygen => 2'-hydroxydaidzein + an oxidized [NADPH-hemoprotein reductase] + H2O
   EC 1.14.14.90, KEGG R06606
19. RXN-3763: calycosin + a reduced [NADPH-hemoprotein reductase] + dioxygen => pseudobaptigenin + an oxidized [NADPH-hemoprotein reductase] + 2 H2O
   EC 1.14.19.63, rhea 28239, KEGG R07745
20. 2.4.1.67-RXN: galactinol + raffinose => myo-inositol + stachyose
   EC 2.4.1.67, rhea 20779, KEGG R03418
21. 2.4.1.82-RXN: galactinol + sucrose => myo-inositol + raffinose
   EC 2.4.1.82, rhea 20162, KEGG R02411
22. 2.4.1.123-RXN: UDP-alpha-D-galactose + myo-inositol => H+ + galactinol + UDP
   EC 2.4.1.123, rhea 12465, KEGG R01192
23. RXN-12754: NADH + H2O => (R)-NADHX
24. RXN-5112: H+ + (-)-phaseollidin + NADPH + dioxygen => (-)-phaseollin + NADP+ + 2 H2O
25. RXN-11811: ammonia + H+ <=> ammonium
26. RXN-5111: (6aR,11aR)-3,9-dihydroxypterocarpan + prenyl diphosphate => (-)-phaseollidin + diphosphate
27. RXN-22388: dihydrogen phosphate <=> phosphate + H+
28. RXN-12753: NADH + H2O => (S)-NADHX
29. RXN-3481: S-adenosyl-L-methionine + daidzein => H+ + isoformononetin + S-adenosyl-L-homocysteine
   EC 2.1.1.150, KEGG R07724
30. RXN-7792: an acyl-CoA + sphinganine => a dihydroceramide + coenzyme A + H+
   EC 2.3.1.24
31. RXN-14250: a dihydroceramide + dioxygen + 2 a ferrocytochrome b5 + 2 H+ => a (C18)-phytoceramide + H2O + 2 a ferricytochrome b5
   EC 1.14.18.5, rhea 33532, KEGG R06526
32. RXN-11341: a beta-D-glucosyl-N-acylsphinganine + dioxygen + 2 a ferrocytochrome b5 + 2 H+ => a beta-D-glucosyl-N-acylsphingosine + 2 a ferricytochrome b5 + 2 H2O
   EC 1.14.19.17
33. RXN-3284: (2R,3S)-2,4',7-trihydroxyisoflavanone => daidzein + H2O
   EC 4.2.1.105, rhea 16446, KEGG R07317
34. SPHINGANINE-KINASE-RXN: sphinganine + ATP => H+ + sphinganine 1-phosphate + ADP
   EC 2.7.1.91, rhea 15466, KEGG R02976
35. RXN-3283: (2S)-liquiritigenin + a reduced [NADPH-hemoprotein reductase] + dioxygen => (2R,3S)-2,4',7-trihydroxyisoflavanone + an oxidized [NADPH-hemoprotein reductase] + H2O
   EC 1.14.14.87, rhea 31726, KEGG R07777
36. RXN-7801: a dihydroceramide + a sterol 3-glucoside => a beta-D-glucosyl-N-acylsphinganine + a sterol
   EC 2.4.1.-
37. RXN-3501: S-adenosyl-L-methionine + isoliquiritigenin => H+ + 2'-O-methylisoliquiritigenin + S-adenosyl-L-homocysteine
   EC 2.1.1.154, rhea 21609, KEGG R07242
38. RXN-7799: a dihydroceramide + ATP => a dihydroceramide 1-phosphate + ADP + H+
   EC 2.7.1.138
39. RXN-3221: isoliquiritigenin => (2S)-liquiritigenin
   EC 5.5.1.6, KEGG R06556
40. RXN-7227: H+ + 2,3-dehydrokievitone + NADPH => kievitone + NADP+
41. RXN-7798: a (C18)-phytoceramide + dioxygen + 2 a ferrocytochrome b5 + 2 H+ => an (8E)-4-hydroxysphing-8-enine ceramide + 2 a ferricytochrome b5 + 2 H2O
   EC 1.14.19.29, rhea 25831
42. RXN-7226: 2'-hydroxygenistein + prenyl diphosphate => 2,3-dehydrokievitone + diphosphate
   EC 2.5.1.-
43. RXN-7225: dalbergioidin + prenyl diphosphate => kievitone + diphosphate
44. RXN-7224: 2'-hydroxygenistein + NADPH + H+ => dalbergioidin + NADP+
   EC 1.3.1.51
45. RXN-7795: a 1-phosphatidyl-1D-myo-inositol + a dihydroceramide => an inositol phosphodihydroceramide + a 1,2-diacyl-sn-glycerol
   EC 2.7.1.-
46. RXN-7793: UDP-alpha-D-glucose + a dihydroceramide => a beta-D-glucosyl-N-acylsphinganine + UDP + H+
   EC 2.4.1.80
47. RXN3O-1380: sphinganine + dioxygen + 2 a ferrocytochrome b5 + 2 H+ => phytosphingosine + H2O + 2 a ferricytochrome b5
   EC 1.14.18.5, rhea 33522, KEGG R06525
48. RXN-12590-CPD-15895/GAP/AMMONIA//PYRIDOXAL_PHOSPHATE/Pi/WATER.52.: aldehydo-D-ribose 5-phosphate + D-glyceraldehyde 3-phosphate + ammonia => pyridoxal 5'-phosphate + phosphate + 4 H2O
49. RXN-12590: D-ribose 5-phosphate + D-glyceraldehyde 3-phosphate + ammonia => pyridoxal 5'-phosphate + 4 H2O + phosphate
   rhea 26408, KEGG R10088
50. SERINE-C-PALMITOYLTRANSFERASE-RXN: palmitoyl-CoA + L-serine + H+ => 3-dehydrosphinganine + CO2 + coenzyme A
   EC 2.3.1.50, rhea 14762, KEGG R01281
51. GLUTAMIN-RXN: L-glutamine + H2O => L-glutamate + ammonia + H+
   EC 3.5.1.2, EC 3.5.1.38, rhea 15890, KEGG R00256
52. 3-DEHYDROSPHINGANINE-REDUCTASE-RXN: 3-dehydrosphinganine + NADPH + H+ => sphinganine + NADP+
   EC 1.1.1.102, rhea 22642, KEGG R02978
53. URUR-RXN: (S)-ureidoglycine + H2O => (S)-ureidoglycolate + ammonium
   EC 3.5.3.26, rhea 25242, KEGG R05554
54. CINNAMATE-GLUCOSYLTRANSFERASE-RXN: UDP-alpha-D-glucose + cinnamate => UDP + cinnamoyl-beta-D-glucoside
   EC 2.4.1.177, rhea 13438, KEGG R02256
55. ALLANTOATE-DEIMINASE-RXN: 2 H+ + allantoate + H2O => (S)-ureidoglycine + ammonium + CO2
   EC 3.5.3.9, rhea 13594, KEGG R02423